Olfr97 (MGI:MGI:2177480)
GO-CAM causal activity model. Organism: Mus musculus.

Annotated activities:
- Or1o2 acts causally upstream of or within G protein-coupled receptor signaling pathway [PMID 14611657]
- Or1o2 acts causally upstream of or within sensory perception of smell [PMID 14611657]
- Or1o2 has olfactory receptor activity [PMID 14611657]
Other statements:
- Or1o2 (located in membrane) [PMID 14611657]